Curated chemical-gene interactions, Comparative Toxicogenomics Database
Organism: organism not stated

Effects on cell and tissue processes:
- [TNF protein results in increased indoleamine 2,3-dioxygenase activity] which results in decreased abundance of the compound (PMID 17430113)
- [[TNF protein results in increased indoleamine 2,3-dioxygenase activity] which results in decreased abundance of the compound] which results in decreased abundance of NAD (PMID 17430113)
- the compound deficiency results in increased negative regulation of T cell proliferation (PMID 17430113)
- the compound deficiency results in increased positive regulation of tolerance induction (PMID 17430113)

Compound: Tryptophan (MeSH D014364)
